Organism: Escherichia coli (strain UTI89 / UPEC)

Sub-pathway: sulfite from sulfate
Step 1 of 3: Sulfate adenylyltransferase subunit 2, gene cysD (UTI89_C3123), UniProt Q1R7T9, EC 2.7.7.4
  sulfate + ATP + H(+) = adenosine 5'-phosphosulfate + diphosphate [RHEA:18133]
  Evidence for the pathway: by sequence model
Step 1 of 3: Sulfate adenylyltransferase subunit 1, gene cysN (UTI89_C3122), UniProt Q1R7U0, EC 2.7.7.4
  sulfate + ATP + H(+) = adenosine 5'-phosphosulfate + diphosphate [RHEA:18133]
  Function: With CysD forms the ATP sulfurylase (ATPS) that catalyzes the adenylation of sulfate producing adenosine 5'-phosphosulfate (APS) and diphosphate, the first enzymatic step in sulfur assimilation pathway. APS synthesis involves the formation of a high-energy phosphoric-sulfuric acid anhydride bond driven by GTP hydrolysis by CysN coupled to ATP hydrolysis by CysD.
  Evidence for the pathway: by sequence model
Step 2 of 3: Adenylyl-sulfate kinase, gene cysC (UTI89_C3121), UniProt Q1R7U1, EC 2.7.1.25
  adenosine 5'-phosphosulfate + ATP = 3'-phosphoadenylyl sulfate + ADP + H(+) [RHEA:24152]
  Function: Catalyzes the synthesis of activated sulfate.
  Evidence for the pathway: by sequence model
Step 3 of 3: Phosphoadenosine 5'-phosphosulfate reductase, gene cysH (UTI89_C3126), UniProt Q1R7T6, EC 1.8.4.8
  [thioredoxin]-disulfide + sulfite + adenosine 3',5'-bisphosphate + 2 H(+) = [thioredoxin]-dithiol + 3'-phosphoadenylyl sulfate [RHEA:11724]
  Location: Cytoplasm
  Evidence for the pathway: by sequence model

Sub-pathway: hydrogen sulfide from sulfite (NADPH route)
Step 1 of 1: Sulfite reductase [NADPH] hemoprotein beta-component, gene cysI (UTI89_C3127), UniProt Q1R7T5, EC 1.8.1.2
  hydrogen sulfide + 3 NADP(+) + 3 H2O = sulfite + 3 NADPH + 4 H(+) [RHEA:13801]
  Cofactors: siroheme, [4Fe-4S] cluster
  Evidence for the pathway: by sequence model
Step 1 of 1: Sulfite reductase [NADPH] flavoprotein alpha-component, gene cysJ (UTI89_C3128), UniProt Q1R7T4, EC 1.8.1.2
  hydrogen sulfide + 3 NADP(+) + 3 H2O = sulfite + 3 NADPH + 4 H(+) [RHEA:13801]
  Cofactors: FAD, FMN
  Evidence for the pathway: by sequence model

Pathway: hydrogen sulfide biosynthesis (sulfur metabolism) in Escherichia coli (strain UTI89 / UPEC).
